Activation process of nuclear factor kappa B (NFKB) and the regulation of the NFKB signaling pathway by the small ubiquitin-like modifier (SUMO)
Regulation of the immune microenvironment by SUMO in diabetes mellitus. Yuting Zhuo, et al. Front Immunol. 2025;16(NA). PMC11896877, F2

The activation process of nuclear factor kappa B (NF-κB) and the regulation of the NFκB signaling pathway by the small ubiquitin-like modifier (SUMO). In the resting state, NF-κB binds to the inhibitory protein IκBα to form an inactive trimer in the cytoplasm, thereby preventing its translocation into the nucleus. Upon stimulation by extracellular stressors, the inhibitory kappa Bn(IκB) kinase complex (IKK) is activated, resulting in phosphorylation and subsequent degradation of IκBα via the ubiquitin-proteasome system. This leads to dissociation of the trimer, allowing for nuclear translocation of the p50-p65 heterodimer that exhibits NF-κB activity and engages in gene transcription and protein synthesis. Several key components within the NF-κB pathway—including IκBα, NF-κB essential molecule (NEMO), P65, IKKα, and IKKβ—are subject to SUMO modification. The interaction between NEMO and SUMO facilitates the activation of IKK; similarly, SUMO-modified RAP1 enhances this activation process which ultimately promotes the degradation of IκBα and triggers NF-κB pathway activation. Additionally, the binding of annexin-A1 (ANXA1) or mesencephalic astrocyte-derived neurotrophic factor (MANF) to SUMO inhibits this pathway’s activation by interfering with key signaling molecules involved in NF-κB regulation

Possible Homo sapiens genes, matched automatically to the figure's text: SENP6, SENP2, SENP1, ANXA1, MANF
